A KEGG ortholog group

Functional classification
* KEGG Orthology (KO) > Not Included in Pathway or Brite > Unclassified: genetic information processing > Viral proteins

The ortholog described above: Ranavirus putative capsid maturation protease
KEGG ortholog K27765
